Pathway: siroheme biosynthesis
Organism: Edwardsiella ictaluri (strain 93-146)

Class: Porphyrin-containing compound metabolism

Sub-pathway: precorrin-2 from uroporphyrinogen III
Step 1 of 1: Siroheme synthase, gene cysG (NT01EI_3617), UniProt C5BGP8, EC 2.1.1.107, 1.3.1.76, 4.99.1.4
  uroporphyrinogen III + 2 S-adenosyl-L-methionine = precorrin-2 + 2 S-adenosyl-L-homocysteine + H(+) [RHEA:32459]
  precorrin-2 + NAD(+) = sirohydrochlorin + NADH + 2 H(+) [RHEA:15613]
  siroheme + 2 H(+) = sirohydrochlorin + Fe(2+) [RHEA:24360]
  Evidence for the pathway: by sequence model

Sub-pathway: sirohydrochlorin from precorrin-2
Step 1 of 1: Siroheme synthase, gene cysG (NT01EI_3617), UniProt C5BGP8, EC 2.1.1.107, 1.3.1.76, 4.99.1.4
  uroporphyrinogen III + 2 S-adenosyl-L-methionine = precorrin-2 + 2 S-adenosyl-L-homocysteine + H(+) [RHEA:32459]
  precorrin-2 + NAD(+) = sirohydrochlorin + NADH + 2 H(+) [RHEA:15613]
  siroheme + 2 H(+) = sirohydrochlorin + Fe(2+) [RHEA:24360]
  Evidence for the pathway: by sequence model

Sub-pathway: siroheme from sirohydrochlorin
Step 1 of 1: Siroheme synthase, gene cysG (NT01EI_3617), UniProt C5BGP8, EC 2.1.1.107, 1.3.1.76, 4.99.1.4
  uroporphyrinogen III + 2 S-adenosyl-L-methionine = precorrin-2 + 2 S-adenosyl-L-homocysteine + H(+) [RHEA:32459]
  precorrin-2 + NAD(+) = sirohydrochlorin + NADH + 2 H(+) [RHEA:15613]
  siroheme + 2 H(+) = sirohydrochlorin + Fe(2+) [RHEA:24360]
  Evidence for the pathway: by sequence model
